Type: synthetic organic

Targets:
1. 5-HT4 receptor [Htr4] (antagonist; pKi 10.6; mouse; PMID 8946946)
2. 5-HT4 receptor [HTR4] (antagonist; pKi 9.8-10.7; human; PMID 9349523, 9351641)

Ligand: GR 125487